Buspirone
Homo sapiens, Comparative Toxicogenomics Database, MeSH D002065

Buspirone results in increased expression of protein:
- POMC, PRL (PMID 19762159)

Buspirone results in increased secretion of protein:
- PRL (PMID 18194152)

Buspirone results in increased expression of mRNA:
- TMPRSS2 (PMID 32808185)

Interactions in context:
- CYP2D6 protein results in increased oxidation of Buspirone (PMID 15640381)
- CYP3A4 protein results in increased metabolism of Buspirone (PMID 20716633)
- CYP3A4 protein results in increased oxidation of Buspirone (PMID 15640381)
- Resveratrol inhibits the reaction [CYP3A4 protein results in increased metabolism of Buspirone] (PMID 20716633)
- CYP3A5 protein results in increased oxidation of Buspirone (PMID 15640381)
- Buspirone binds to and affects the activity of HTR1A protein (PMID 15482641)
- Imipramine inhibits the reaction [Buspirone results in increased expression of POMC protein] (PMID 19762159)
- Pindolol inhibits the reaction [Buspirone results in increased secretion of PRL protein] (PMID 18194152)
- Buspirone inhibits the reaction [SLC22A2 protein results in increased uptake of 4-(4-dimethylaminostyryl)-1-methylpyridinium] (PMID 21599003)

Effects on cell and tissue processes:
- [Buspirone co-treated with Glucose deficiency co-treated with Galactose] results in decreased mitochondrial ATP synthesis coupled electron transport, in Hep G2 Cells (PMID 25746382)
- Buspirone results in decreased positive regulation of oxidative phosphorylation, in Hep G2 Cells (PMID 25746382)
- Buspirone results in decreased regulation of blood pressure, in Cardiovascular System (PMID 7697953)
- Buspirone results in decreased regulation of heart rate, in Heart (PMID 9101342)
